MYH10: innate immunity interactions
Curated in InnateDB. Organism: Homo sapiens.

EED interacts with MYH10 (physical association). anti bait coimmunoprecipitation, epithelial cell, prostate gland, PMID 24457600; affinity chromatography technology, PMID 24457600
MYH10 interacts with PBX1 (physical association). affinity chromatography technology, PMID 12724421; anti bait coimmunoprecipitation, epithelial cell, embryonic kidney cell line, PMID 12724421
Ubiquitination reaction involving MYH10 and UBB (ubiquitination reaction). ubiquitinase assay, T cell, T-lymphocyte cell line, PMID 24816145